# CDP-Tyv biosynthesis, Glc-1P => CDP-Par => CDP-Tyv
KEGG module M01029
Type: Pathway module

Reaction steps:
1) D-Glucose 1-phosphate => CDP-glucose. CTP + D-Glucose 1-phosphate <=> Diphosphate + CDP-glucose (R00956, EC 2.7.7.33); catalysed by glucose-1-phosphate cytidylyltransferase (rfbF, K00978).
2) CDP-glucose => CDP-4-dehydro-6-deoxy-D-glucose. CDP-glucose <=> CDP-4-dehydro-6-deoxy-D-glucose + H2O (R02426, EC 4.2.1.45); catalysed by CDP-glucose 4,6-dehydratase (rfbG, K01709).
3) CDP-4-dehydro-6-deoxy-D-glucose => CDP-4-dehydro-3,6-dideoxy-D-glucose. CDP-4-dehydro-3,6-dideoxy-D-glucose + NAD+ + H2O <=> CDP-4-dehydro-6-deoxy-D-glucose + NADH + H+ (R03391, EC 1.17.1.1); catalysed by CDP-4-dehydro-6-deoxyglucose reductase, E3 (ascD, ddhD, K00523), CDP-4-dehydro-6-deoxyglucose reductase, E1 (ascC, ddhC, K12452). Alternatively: CDP-4-dehydro-3,6-dideoxy-D-glucose + NADP+ + H2O <=> CDP-4-dehydro-6-deoxy-D-glucose + NADPH + H+ (R03392, EC 1.17.1.1); catalysed by CDP-4-dehydro-6-deoxyglucose reductase, E3 (ascD, ddhD, K00523), CDP-4-dehydro-6-deoxyglucose reductase, E1 (ascC, ddhC, K12452).
4) CDP-4-dehydro-3,6-dideoxy-D-glucose => CDP-3,6-dideoxy-D-glucose. CDP-3,6-dideoxy-D-glucose + NADP+ <=> CDP-4-dehydro-3,6-dideoxy-D-glucose + NADPH + H+ (R04265, EC 1.1.1.342); catalysed by CDP-paratose synthetase (rfbS, K12453).
5) CDP-3,6-dideoxy-D-glucose => CDP-3,6-dideoxy-D-mannose. CDP-3,6-dideoxy-D-glucose <=> CDP-3,6-dideoxy-D-mannose (R04266, EC 5.1.3.10); catalysed by CDP-paratose 2-epimerase (rfbE, K12454).

Required orthologs, block by block:
1) glucose-1-phosphate cytidylyltransferase (rfbF, K00978)
2) CDP-glucose 4,6-dehydratase (rfbG, K01709)
3) complex of CDP-4-dehydro-6-deoxyglucose reductase, E1 (ascC, ddhC, K12452) + CDP-4-dehydro-6-deoxyglucose reductase, E3 (ascD, ddhD, K00523)
4) CDP-paratose synthetase (rfbS, K12453)
5) CDP-paratose 2-epimerase (rfbE, K12454)

Logical definition:
K00978 K01709 K12452+K00523 K12453 K12454

Pathways:
O-Antigen nucleotide sugar biosynthesis (map00541)
Metabolic pathways (map01100)
Biosynthesis of nucleotide sugars (map01250)
